Type: synthetic organic

Targets:
- cyclin dependent kinase 1 [CDK1] (inhibitor, inhibition; pIC50 6.5; human; PMID 36385925)
- cyclin dependent kinase 2 [CDK2] (inhibitor, inhibition; pIC50 8.6; human; PMID 36385925)

Ligand: compound 5g [PMID: 36385925]